RS1: innate immunity interactions
Curated in InnateDB. Organism: Homo sapiens.

- ATP1B2 physically interacts with RS1 (physical interaction). affinity chromatography technology, retina, PMID 17804407
- RS1 physically interacts with ATP1A3 (physical interaction). affinity chromatography technology, retina, PMID 17804407
- RS1 physically interacts with RS1 (physical interaction). affinity chromatography technology, retina, PMID 17804407
- SARM1 physically interacts with RS1 (physical interaction). affinity chromatography technology, retina, PMID 17804407